flavin biosynthesis III (fungi)

Organisms with evidence: Meyerozyma guilliermondii, Saccharomyces cerevisiae
Source: MetaCyc

Reaction steps:
1. 4 H2O + GTP => 3 H+ + 2 phosphate + 2,5-diamino-6-(5-phospho-D-ribosylamino)pyrimidin-4(3H)-one + formate (EC 3.5.4.25; GTP-CYCLOHYDRO-II-RXN)
   enzyme: GTP cyclohydrolase II [Chlamydia trachomatis], encoded by ribBA (CT_731)
   enzyme: GTP cyclohydrolase II [Burkholderia glumae], encoded by toxB (Q8RS38)
   enzyme: GTP cyclohydrolase II [Escherichia coli], encoded by ribA (b1277); cofactors: Zn2+, Mg2+; inhibited by guanosine tetraphosphate, diphosphate (competitive), XTP; located in cytosol
   enzyme: GTP cyclohydrolase [Saccharomyces cerevisiae], encoded by RIB1 (YBL033C); cofactors: Zn2+
   enzyme: GTP cyclohydrolase [Arabidopsis thaliana], encoded by RIBBA (At5g64300)
2. 2,5-diamino-6-(5-phospho-D-ribosylamino)pyrimidin-4(3H)-one + NADH + H+ => 2,5-diamino-6-(5-phospho-D-ribitylamino)pyrimidin-4(3H)-one + NAD+ (EC 1.1.1.302; RXN-10057)
   enzyme: 2,5-diamino-6-(ribosylamino)-4-(3H)-pyrimidinone 5'-phosphate reductase [Saccharomyces cerevisiae], encoded by RIB7 (YBR153W)
   enzyme: pyrimidine nucleotide reductase [Methanocaldococcus jannaschii], encoded by arfC (MJ0671)
3. H+ + 2,5-diamino-6-(5-phospho-D-ribitylamino)pyrimidin-4(3H)-one + H2O => 5-amino-6-(5-phospho-D-ribitylamino)uracil + ammonium (EC 3.5.4.26; RXN-10058)
   enzyme: 2,5-diamino-6-ribitylamino-4(3H)-pyrimidinone 5'-phosphate deaminase [Saccharomyces cerevisiae], encoded by RIB2 (YOL066C)
4. 5-amino-6-(5-phospho-D-ribitylamino)uracil + H2O => 5-amino-6-(D-ribitylamino)uracil + phosphate (EC 3.1.3.104; RIBOPHOSPHAT-RXN)
   enzyme: 5-amino-6-(5-phospho-D-ribitylamino)uracil phosphatase [Escherichia coli], encoded by yigB (b3812), ybjI (b0844); cofactors: Mg2+; located in cytosol
   enzyme: 5-amino-6-(5-phospho-D-ribitylamino)uracil phosphatase [Bacillus subtilis], encoded by ycsE (BSU04040); located in plasma membrane (sensu Gram-positive Bacteria)
5. D-ribulose 5-phosphate => H+ + formate + 1-deoxy-L-glycero-tetrulose 4-phosphate (EC 4.1.99.12; DIOHBUTANONEPSYN-RXN)
   enzyme: 3,4-dihydroxy-2-butanone 4-phosphate synthase [Meyerozyma guilliermondii], encoded by RIB3 (A5DHJ1); cofactors: Mg2+
   enzyme: 3,4 dihydroxy-2-butanone-4-phosphate synthase [Arabidopsis thaliana], encoded by RIBBA (At5g64300)
   enzyme: 3,4-dihydroxy-2-butanone 4-phosphate synthase [Methanocaldococcus jannaschii], encoded by ribB (MJ0055)
   enzyme: 3,4-dihydroxy-2-butanone-4-phosphate synthase [Escherichia coli], encoded by ribB (b3041); cofactors: Mg2+; located in inner membrane (sensu Gram-negative Bacteria), cytosol
6. 5-amino-6-(D-ribitylamino)uracil + 1-deoxy-L-glycero-tetrulose 4-phosphate => H+ + 6,7-dimethyl-8-(1-D-ribityl)lumazine + phosphate + 2 H2O (EC 2.5.1.78; LUMAZINESYN-RXN)
   enzyme: 6,7-dimethyl-8-ribityllumazine synthase [Arabidopsis thaliana], encoded by AT2G44050 (At2g44050)
   enzyme: 6,7-dimethyl-8-ribityllumazine synthase [Escherichia coli], encoded by ribE (b0415); located in cytosol
   enzyme: 6,7-dimethyl-8-ribityllumazine synthase [Methanocaldococcus jannaschii], encoded by ribH (MJ0303)
   enzyme: 6,7-dimethyl-8-ribityllumazine synthase [Bacillus subtilis], encoded by ribH (BSU23250)
   enzyme: 6,7-dimethyl-8-ribityllumazine synthase [Saccharomyces cerevisiae], encoded by RIB4 (YOL143C)
   follows step 4
7. H+ + 2 6,7-dimethyl-8-(1-D-ribityl)lumazine => 5-amino-6-(D-ribitylamino)uracil + riboflavin (EC 2.5.1.9; RIBOFLAVIN-SYN-RXN)
   enzyme: riboflaving synthase [Bacillus subtilis], encoded by ribE (BSU23270)
   enzyme: riboflavine synthetase [Saccharomyces cerevisiae], encoded by RIB5 (YBR256C)
   enzyme: riboflavin synthase [Methanocaldococcus jannaschii], encoded by ribC (MJ1184); cofactors: Mg2+
   enzyme: riboflavin synthase [Escherichia coli], encoded by ribC (b1662); located in cytosol
   enzyme: riboflavin synthase [Arabidopsis thaliana], encoded by AT2G20690 (Q9SKU8); inhibited by riboflavin (allosteric)
8. ATP + riboflavin => FMN + ADP + H+ (EC 2.7.1.26; RIBOFLAVINKIN-RXN)
   enzyme: riboflavin kinase [Saccharomyces cerevisiae], encoded by FMN1 (YDR236C); located in mitochondrial inner membrane
   enzyme: riboflavin kinase [Arabidopsis thaliana], encoded by AT4G21470 (At4g21470)
   enzyme: riboflavin kinase [Escherichia coli], encoded by ribF (b0025); located in cytosol
   enzyme: riboflavin kinase [Bacillus subtilis], encoded by ribC (BSU16670)
   enzyme: riboflavin kinase [Homo sapiens], encoded by RFK (Q969G6)
9. FMN + ATP + H+ <=> FAD + diphosphate (EC 2.7.7.2; FADSYN-RXN)
   enzyme: FAD synthetase [Saccharomyces cerevisiae], encoded by FAD1 (YDL045C)
   enzyme: FMN adenylyltransferase [Bacillus subtilis], encoded by ribC (BSU16670)
   enzyme: FAD synthetase [Homo sapiens], encoded by FLAD1 (PP591)
   enzyme: FAD synthetase [Methanocaldococcus jannaschii], encoded by ribL (MJ1179); cofactors: Co2+; inhibited by diphosphate (competitive)
   enzyme: FMN adenylyltransferase [Escherichia coli], encoded by ribF (b0025); located in cytosol
   enzyme: FMN adenylyltransferase [Arabidopsis thaliana], encoded by AT4G21470 (At4g21470)

Genes (27): ribBA, toxB, ribA, RIB1, RIBBA, RIB7, arfC, RIB2, yigB, ybjI, ycsE, RIB3, ribB, AT2G44050, ribE, ribH, RIB4, RIB5, ribC, AT2G20690, FMN1, AT4G21470, ribF, RFK, FAD1, FLAD1, ribL

Identifier: PWY-6168
Pathway class: Flavin Biosynthesis
Expected taxonomic range: Fungi
References: PMID 10940330

Summary:
riboflavin is the precursor for the essential flavin cofactors FMN and FAD, which are used in a wide variety of redox reactions. Riboflavin is also known as vitamin B2, because it is an essential nutrient and can not be synthesized by mammals.

The biosynthesis of one riboflavin molecule requires one molecule of GTP and two molecules of D-ribulose 5-phosphate as substrates. The imidazole ring of GTP is hydrolytically opened, yielding a 4, 5-diaminopyrimidine which is converted to 5-amino-6-(D-ribitylamino)uracil by a sequence of deamination, side chain reduction and dephosphorylation. Condensation of 5-amino-6-(D-ribitylamino)uracil with 1-deoxy-L-glycero-tetrulose 4-phosphate obtained from D-ribulose 5-phosphate results in the formation of 6,7-dimethyl-8-(1-D-ribityl)lumazine. Dismutation of the lumazine derivative yields riboflavin and 5-amino-6-(D-ribitylamino)uracil, which is recycled in the pathway [PMID 10940330].

The fungal riboflavin biosynthesis pathway and its enzymes are well understood, with the exception of the enzyme catalyzing the dephosphorylation of 5-amino-6-(5-phospho-D-ribitylamino)uracil. This enzyme has not been isolated, and it has been suggested that the reaction may be catalyzed by a phosphatase of broad substrate specificity.

Unlike the bacterial enzymes, many of which are bifunctional and catalyze more than one reaction in the pathway, all of the yeast enzymes are monofunctional, each catalyzing a single pathway reaction.

Different variations of the pathway are found in the different kingdoms of life. A main difference between the fungal and bacterial/plant pathways (see flavin biosynthesis I (bacteria and plants)) is in the order in which two of the enzymes act. Two enzymatic steps are required to convert 2,5-diamino-6-(5-phospho-D-ribosylamino)pyrimidin-4(3H)-one to 5-amino-6-(5-phospho-D-ribitylamino)uracil - a demaination and a reduction. In bacteria and plants, the deaminase acts first, followed by the reductase (although both steps are catalyzed by a single bifunctional enzyme in some organisms), while in fungi the reductase acts first, followed by the deaminase.

The archaeal pathway also differs in several steps (see flavin biosynthesis II (archaea)).
